Hydrogen Peroxide (part 6 of 7)
Mus musculus, Comparative Toxicogenomics Database, MeSH D006861

- [[sodium arsenite results in increased abundance of Arsenic] which affects hydrogen peroxide metabolic process] which results in increased abundance of Hydrogen Peroxide, in Sertoli Cells, Cell Line (PMID 35714946)
- [Sodium Azide affects hydrogen peroxide metabolic process] which results in increased abundance of Hydrogen Peroxide, in Cerebral Cortex, Pyramidal Cells, Cells, Cultured (PMID 28876976)
- [Sulfasalazine affects hydrogen peroxide metabolic process] which results in increased abundance of Hydrogen Peroxide, in Testis (PMID 28421826)
- Sulfasalazine inhibits the reaction [[Dextran Sulfate affects hydrogen peroxide metabolic process] which results in increased abundance of Hydrogen Peroxide], in Testis (PMID 28421826)
- Thioctic Acid inhibits the reaction [[Silicon affects hydrogen peroxide metabolic process] which results in increased abundance of Hydrogen Peroxide], in Lung (PMID 34252510)
- [tributyltin affects hydroperoxide metabolic process] which results in increased abundance of Hydrogen Peroxide, in Placenta (PMID 33720505)
- 4-amylcinnamoylanthranilic acid inhibits the reaction [Hydrogen Peroxide results in increased inorganic cation import across plasma membrane], in Brain (PMID 27957685)
- Flufenamic Acid inhibits the reaction [Hydrogen Peroxide results in increased inorganic cation import across plasma membrane], in Brain (PMID 27957685)
- Hydrogen Peroxide results in increased inorganic cation import across plasma membrane, in Brain (PMID 27957685)
- fatostatin inhibits the reaction [Hydrogen Peroxide results in increased lipid biosynthetic process], in Aorta, Myocytes, Smooth Muscle, Cell Line, Intracellular Space (PMID 29499335)
- Hydrogen Peroxide results in increased lipid biosynthetic process, in Aorta, Myocytes, Smooth Muscle, Cell Line, Intracellular Space (PMID 29499335)
- Metformin inhibits the reaction [Hydrogen Peroxide results in increased lipid biosynthetic process], in Aorta, Myocytes, Smooth Muscle, Cell Line, Intracellular Space (PMID 29499335)
- coenzyme Q10 affects the reaction [[[Hydrogen Peroxide co-treated with TNFSF11 protein] affects lipid catabolic process] which affects the abundance of Malondialdehyde], in RAW 264.7 Cells (PMID 33754447)
- [[Hydrogen Peroxide co-treated with TNFSF11 protein] affects lipid catabolic process] which affects the abundance of Malondialdehyde, in RAW 264.7 Cells (PMID 33754447)
- Hydrogen Peroxide results in increased lipid catabolic process, in NIH 3T3 Cells (PMID 28975372)
- [[manganese chloride results in increased abundance of Manganese] which affects lipid catabolic process] which results in increased abundance of Hydrogen Peroxide, in Testis (PMID 32445656)
- 6,7-dihydroxyflavone inhibits the reaction [[Hydrogen Peroxide affects lipid oxidation] which results in increased abundance of Malondialdehyde], in RAW 264.7 Cells (PMID 38053484)
- 7-hydroxyflavone inhibits the reaction [[Hydrogen Peroxide affects lipid oxidation] which results in increased abundance of Malondialdehyde], in RAW 264.7 Cells (PMID 38053484)
- Alloxan promotes the reaction [Hydrogen Peroxide results in increased lipid oxidation], in Erythrocytes (PMID 29077241)
- Alloxan promotes the reaction [[Hydrogen Peroxide results in increased lipid oxidation] which results in increased abundance of Malondialdehyde], in Erythrocytes (PMID 29077241)
- chrysoeriol inhibits the reaction [Hydrogen Peroxide results in increased lipid oxidation], in Osteoblasts, Cell Line (PMID 20981859)
- chrysoeriol inhibits the reaction [[Hydrogen Peroxide results in increased lipid oxidation] which results in increased abundance of Malondialdehyde], in Osteoblasts, Cell Line (PMID 20981859)
- Hydrogen Peroxide affects lipid oxidation, in RAW 264.7 Cells (PMID 38053484)
- [Hydrogen Peroxide affects lipid oxidation] which results in increased abundance of Malondialdehyde, in RAW 264.7 Cells (PMID 38053484)
- Hydrogen Peroxide results in increased lipid oxidation, in Neural Stem Cells, Cell Line, Tumor (PMID 25111876)
- Hydrogen Peroxide results in increased lipid oxidation, in Erythrocytes (PMID 29077241)
- Hydrogen Peroxide results in increased lipid oxidation, in Osteoblasts, Cell Line (PMID 20981859)
- Hydrogen Peroxide results in increased lipid oxidation, in Testis (PMID 32294493)
- [Hydrogen Peroxide results in increased lipid oxidation] which results in increased abundance of Lipid Peroxides, in Testis (PMID 32294493)
- [Hydrogen Peroxide results in increased lipid oxidation] which results in increased abundance of Malondialdehyde, in Neural Stem Cells, Cell Line, Tumor (PMID 25111876)
- [Hydrogen Peroxide results in increased lipid oxidation] which results in increased abundance of Malondialdehyde, in Erythrocytes (PMID 29077241)
- [Hydrogen Peroxide results in increased lipid oxidation] which results in increased abundance of Malondialdehyde, in Osteoblasts, Cell Line (PMID 20981859)
- Melatonin inhibits the reaction [Alloxan promotes the reaction [Hydrogen Peroxide results in increased lipid oxidation]], in Erythrocytes (PMID 29077241)
- Melatonin inhibits the reaction [Alloxan promotes the reaction [[Hydrogen Peroxide results in increased lipid oxidation] which results in increased abundance of Malondialdehyde]], in Erythrocytes (PMID 29077241)
- Pentoxifylline inhibits the reaction [Alloxan promotes the reaction [Hydrogen Peroxide results in increased lipid oxidation]], in Erythrocytes (PMID 29077241)
- Pentoxifylline inhibits the reaction [Alloxan promotes the reaction [[Hydrogen Peroxide results in increased lipid oxidation] which results in increased abundance of Malondialdehyde]], in Erythrocytes (PMID 29077241)
- 9-(2-hydroxy-3-nonyl)adenine inhibits the reaction [Hydrogen Peroxide results in increased microtubule motor activity], in Coronary Vessels, Muscle Cells (PMID 24912985)
- Hydrogen Peroxide results in increased microtubule motor activity, in Coronary Vessels, Muscle Cells (PMID 24912985)
- Grape Seed Proanthocyanidins inhibits the reaction [Hydrogen Peroxide results in decreased mitochondrial electron transport, cytochrome c to oxygen], in Osteoblasts, Cell Line, Mitochondria (PMID 25242411)
- Hydrogen Peroxide results in decreased mitochondrial electron transport, cytochrome c to oxygen, in Osteoblasts, Cell Line, Mitochondria (PMID 25242411)
- [Acetaminophen results in decreased mitochondrial electron transport, ubiquinol to cytochrome c] which results in increased chemical synthesis of Hydrogen Peroxide, in Hepatocytes, Mitochondria (PMID 33290831)
- Hydrogen Peroxide affects mitotic cell cycle process, in Organ of Corti, Cell Line, Transformed (PMID 34228970)
- Hydrogen Peroxide results in decreased NAD biosynthetic process, in Myoblasts, Cell Line, Transformed (PMID 26218895)
- [Hydrogen Peroxide results in decreased NAD biosynthetic process] which results in decreased abundance of NAD, in Myoblasts, Cell Line, Transformed (PMID 26218895)
- N-(oxo-5,6-dihydrophenanthridin-2-yl)-N,N-dimethylacetamide hydrochloride inhibits the reaction [Hydrogen Peroxide results in decreased NAD biosynthetic process], in Myoblasts, Cell Line, Transformed (PMID 26218895)
- N-(oxo-5,6-dihydrophenanthridin-2-yl)-N,N-dimethylacetamide hydrochloride inhibits the reaction [[Hydrogen Peroxide results in decreased NAD biosynthetic process] which results in decreased abundance of NAD], in Myoblasts, Cell Line, Transformed (PMID 26218895)
- Hydrogen Peroxide results in increased necrotic cell death, in Organ of Corti, Cell Line, Transformed (PMID 34228970)
- chrysoeriol inhibits the reaction [Hydrogen Peroxide results in increased negative regulation of alkaline phosphatase activity], in Osteoblasts, Cell Line (PMID 20981859)
- Fulvestrant inhibits the reaction [chrysoeriol inhibits the reaction [Hydrogen Peroxide results in increased negative regulation of alkaline phosphatase activity]], in Osteoblasts, Cell Line (PMID 20981859)
- Hydrogen Peroxide results in increased negative regulation of alkaline phosphatase activity, in Osteoblasts, Cell Line (PMID 20981859)
- chrysoeriol inhibits the reaction [Hydrogen Peroxide results in increased negative regulation of biomineral tissue development], in Osteoblasts, Cell Line (PMID 20981859)
- Fulvestrant inhibits the reaction [chrysoeriol inhibits the reaction [Hydrogen Peroxide results in increased negative regulation of biomineral tissue development]], in Osteoblasts, Cell Line (PMID 20981859)
- Hydrogen Peroxide results in increased negative regulation of biomineral tissue development, in Osteoblasts, Cell Line (PMID 20981859)
- arsenite inhibits the reaction [Hydrogen Peroxide results in increased negative regulation of cell population proliferation], in Hindlimb, Myoblasts, Skeletal (PMID 24960579)
- chrysoeriol inhibits the reaction [Hydrogen Peroxide results in increased negative regulation of cell population proliferation], in Osteoblasts, Cell Line (PMID 20981859)
- DUSP5 protein inhibits the reaction [Hydrogen Peroxide results in increased negative regulation of cell population proliferation], in Myocytes, Cardiac (PMID 34740634)
- endotoxin, Escherichia coli inhibits the reaction [Hydrogen Peroxide results in increased negative regulation of cell population proliferation], in Bone Marrow, Macrophages (PMID 30502458)
- epigallocatechin gallate inhibits the reaction [Hydrogen Peroxide results in increased negative regulation of cell population proliferation], in Myocytes, Cardiac (PMID 34740634)
- Fulvestrant inhibits the reaction [chrysoeriol inhibits the reaction [Hydrogen Peroxide results in increased negative regulation of cell population proliferation]], in Osteoblasts, Cell Line (PMID 20981859)
- Hydrogen Peroxide results in increased negative regulation of cell population proliferation, in Osteoblasts, Cell Line (PMID 20981859)
- Hydrogen Peroxide results in increased negative regulation of cell population proliferation, in Bone Marrow, Macrophages (PMID 30502458)
- Hydrogen Peroxide results in increased negative regulation of cell population proliferation, in Photoreceptor Cells, Vertebrate, Cell Line (PMID 31494107)
- Hydrogen Peroxide results in increased negative regulation of cell population proliferation, in Myocytes, Cardiac (PMID 34740634)
- Hydrogen Peroxide results in increased negative regulation of cell population proliferation, in Hindlimb, Myoblasts, Skeletal (PMID 24960579)
- N-(oxo-5,6-dihydrophenanthridin-2-yl)-N,N-dimethylacetamide hydrochloride promotes the reaction [Hydrogen Peroxide results in increased negative regulation of cell population proliferation], in Photoreceptor Cells, Vertebrate, Cell Line (PMID 31494107)
- Hydrogen Peroxide results in increased negative regulation of cellular respiration, in Bone Marrow, Macrophages (PMID 30502458)
- N-(oxo-5,6-dihydrophenanthridin-2-yl)-N,N-dimethylacetamide hydrochloride inhibits the reaction [Hydrogen Peroxide results in increased negative regulation of cellular respiration], in Bone Marrow, Macrophages (PMID 30502458)
- chrysoeriol inhibits the reaction [Hydrogen Peroxide results in increased negative regulation of collagen biosynthetic process], in Osteoblasts, Cell Line (PMID 20981859)
- Fulvestrant inhibits the reaction [chrysoeriol inhibits the reaction [Hydrogen Peroxide results in increased negative regulation of collagen biosynthetic process]], in Osteoblasts, Cell Line (PMID 20981859)
- Hydrogen Peroxide results in increased negative regulation of collagen biosynthetic process, in Osteoblasts, Cell Line (PMID 20981859)
- Hydrogen Peroxide results in increased negative regulation of G2/M transition of mitotic cell cycle, in Photoreceptor Cells, Vertebrate, Cell Line (PMID 31494107)
- N-(oxo-5,6-dihydrophenanthridin-2-yl)-N,N-dimethylacetamide hydrochloride promotes the reaction [Hydrogen Peroxide results in increased negative regulation of G2/M transition of mitotic cell cycle], in Photoreceptor Cells, Vertebrate, Cell Line (PMID 31494107)
- Hydrogen Peroxide inhibits the reaction [Resveratrol affects negative regulation of glucose import], in Lung, Cell Line, Tumor (PMID 24221993)
- GPNMB protein promotes the reaction [Hydrogen Peroxide results in increased negative regulation of mitochondrial membrane potential], in Lung, Epithelial Cells, Cell Line (PMID 38166464)
- Hydrogen Peroxide results in increased negative regulation of mitochondrial membrane potential, in Cell Line, Testis, Leydig Cells (PMID 35112789)
- Hydrogen Peroxide results in increased negative regulation of mitochondrial membrane potential, in Lung, Epithelial Cells, Cell Line (PMID 38166464)
- necrostatin-1 inhibits the reaction [Hydrogen Peroxide results in increased negative regulation of mitochondrial membrane potential], in Cell Line, Testis, Leydig Cells (PMID 35112789)
- Phycocyanin inhibits the reaction [Hydrogen Peroxide results in increased negative regulation of mitochondrial membrane potential], in Cell Line, Testis, Leydig Cells (PMID 35112789)
- chrysoeriol inhibits the reaction [Hydrogen Peroxide results in increased negative regulation of osteoblast differentiation], in Osteoblasts, Cell Line (PMID 20981859)
- Fulvestrant inhibits the reaction [chrysoeriol inhibits the reaction [Hydrogen Peroxide results in increased negative regulation of osteoblast differentiation]], in Osteoblasts, Cell Line (PMID 20981859)
- Hydrogen Peroxide results in increased negative regulation of osteoblast differentiation, in Osteoblasts, Cell Line (PMID 20981859)
- Acetylcysteine inhibits the reaction [Hydrogen Peroxide results in increased negative regulation of phosphoprotein phosphatase activity], in Cerebral Cortex, Neurons, Cells, Cultured (PMID 19038359)
- Hydrogen Peroxide results in increased negative regulation of phosphoprotein phosphatase activity, in Cerebral Cortex, Neurons, Cells, Cultured (PMID 19038359)
- [Huang Qi results in increased negative regulation of reactive oxygen species biosynthetic process] which results in decreased abundance of Hydrogen Peroxide, in Liver (PMID 37918281)
- daidzein inhibits the reaction [[Hydrogen Peroxide affects nitric oxide metabolic process] which results in increased abundance of Nitric Oxide], in Hippocampus, Cell Line (PMID 39425453)
- [Hydrogen Peroxide affects nitric oxide metabolic process] which results in increased abundance of Nitric Oxide, in Hippocampus, Cell Line (PMID 39425453)
- DUSP5 protein inhibits the reaction [Hydrogen Peroxide results in increased positive regulation of apoptotic DNA fragmentation], in Myocytes, Cardiac (PMID 34740634)
- epigallocatechin gallate inhibits the reaction [Hydrogen Peroxide results in increased positive regulation of apoptotic DNA fragmentation], in Myocytes, Cardiac (PMID 34740634)
- Hydrogen Peroxide results in increased positive regulation of apoptotic DNA fragmentation, in Microglia, Cell Line (PMID 23542513)
- Hydrogen Peroxide results in increased positive regulation of apoptotic DNA fragmentation, in Myocytes, Cardiac (PMID 34740634)
- Antigens, Polyomavirus Transforming inhibits the reaction [Asbestos, Crocidolite promotes the reaction [Hydrogen Peroxide results in increased positive regulation of apoptotic process]], in Peritoneum, Epithelial Cells, Cells, Cultured (PMID 24130165)
- Asbestos, Crocidolite promotes the reaction [Hydrogen Peroxide results in increased positive regulation of apoptotic process], in Peritoneum, Epithelial Cells, Cells, Cultured (PMID 24130165)
- BBC3 protein affects the reaction [Hydrogen Peroxide affects positive regulation of apoptotic process], in Brain, Neurons, Cells, Cultured (PMID 20477944)
- GPNMB protein promotes the reaction [Hydrogen Peroxide results in increased positive regulation of apoptotic process], in Lung, Epithelial Cells, Cell Line (PMID 38166464)
- Hydrogen Peroxide affects positive regulation of apoptotic process, in Brain, Neurons, Cells, Cultured (PMID 20477944)
- Hydrogen Peroxide results in increased positive regulation of apoptotic process, in Peritoneum, Epithelial Cells, Cells, Cultured (PMID 24130165)
- Hydrogen Peroxide results in increased positive regulation of apoptotic process, in Kidney Cortex, Kidney Tubules, Collecting, Cell Line (PMID 29749404)
- Hydrogen Peroxide results in increased positive regulation of apoptotic process, in Retina (PMID 31494107)
- Hydrogen Peroxide results in increased positive regulation of apoptotic process, in Lung, Epithelial Cells, Cell Line (PMID 38166464)
- Hydrogen Peroxide results in increased positive regulation of apoptotic process, in Insulin-Secreting Cells (PMID 37314160)
- [imeglimin co-treated with Metformin] inhibits the reaction [Hydrogen Peroxide results in increased positive regulation of apoptotic process], in Insulin-Secreting Cells (PMID 37314160)
- N-(oxo-5,6-dihydrophenanthridin-2-yl)-N,N-dimethylacetamide hydrochloride promotes the reaction [Hydrogen Peroxide results in increased positive regulation of apoptotic process], in Retina (PMID 31494107)
- TRP53 protein affects the reaction [Hydrogen Peroxide affects positive regulation of apoptotic process], in Brain, Neurons, Cells, Cultured (PMID 20477944)
- endotoxin, Escherichia coli inhibits the reaction [Hydrogen Peroxide results in increased positive regulation of ATP metabolic process], in Bone Marrow, Macrophages (PMID 30502458)
- endotoxin, Escherichia coli inhibits the reaction [[Hydrogen Peroxide results in increased positive regulation of ATP metabolic process] which results in decreased abundance of Adenosine Triphosphate], in Bone Marrow, Macrophages (PMID 30502458)
- Hydrogen Peroxide results in increased positive regulation of ATP metabolic process, in Bone Marrow, Macrophages (PMID 30502458)
- [Hydrogen Peroxide results in increased positive regulation of ATP metabolic process] which results in decreased abundance of Adenosine Triphosphate, in Bone Marrow, Macrophages (PMID 30502458)
- N-(oxo-5,6-dihydrophenanthridin-2-yl)-N,N-dimethylacetamide hydrochloride inhibits the reaction [Hydrogen Peroxide results in increased positive regulation of ATP metabolic process], in Bone Marrow, Macrophages (PMID 30502458)
- N-(oxo-5,6-dihydrophenanthridin-2-yl)-N,N-dimethylacetamide hydrochloride inhibits the reaction [[Hydrogen Peroxide results in increased positive regulation of ATP metabolic process] which results in decreased abundance of Adenosine Triphosphate], in Bone Marrow, Macrophages (PMID 30502458)
- DUSP5 protein inhibits the reaction [Hydrogen Peroxide results in increased positive regulation of autophagosome assembly], in Myocytes, Cardiac (PMID 34740634)
- epigallocatechin gallate inhibits the reaction [Hydrogen Peroxide results in increased positive regulation of autophagosome assembly], in Myocytes, Cardiac (PMID 34740634)
- Hydrogen Peroxide results in increased positive regulation of autophagosome assembly, in Myocytes, Cardiac (PMID 34740634)
- epigallocatechin gallate inhibits the reaction [Hydrogen Peroxide results in increased positive regulation of cardiac muscle cell apoptotic process], in Myocytes, Cardiac (PMID 34740634)
- Hydrogen Peroxide results in increased positive regulation of cardiac muscle cell apoptotic process, in Myocytes, Cardiac (PMID 34740634)
- 1,2-bis(2-aminophenoxy)ethane N,N,N',N'-tetraacetic acid acetoxymethyl ester inhibits the reaction [Hydrogen Peroxide results in increased positive regulation of cell death], in Microglia, Cells, Cultured (PMID 28322340)
- 2-(1H-indol-3-yl)-3-pentylamino-maleimide inhibits the reaction [Hydrogen Peroxide results in increased positive regulation of cell death], in Microglia, Cells, Cultured (PMID 28322340)
- 2-aminoethoxydiphenyl borate inhibits the reaction [Hydrogen Peroxide results in increased positive regulation of cell death], in Microglia, Cells, Cultured (PMID 28322340)
- 3,4-dihydro-5-(4-(1-piperidinyl)butoxy)-1(2H)-isoquinolinone inhibits the reaction [Hydrogen Peroxide results in increased positive regulation of cell death], in Microglia, Cells, Cultured (PMID 28322340)
- Acetylcysteine inhibits the reaction [Hydrogen Peroxide results in increased positive regulation of cell death], in Cerebral Cortex, Neurons, Cells, Cultured (PMID 19038359)
- Estradiol inhibits the reaction [Hydrogen Peroxide results in increased positive regulation of cell death], in Myoblasts, Cell Line (PMID 21215799)
- Fulvestrant inhibits the reaction [Resveratrol inhibits the reaction [Hydrogen Peroxide results in increased positive regulation of cell death]], in Myoblasts, Cell Line (PMID 21215799)
- Hydrogen Peroxide results in increased positive regulation of cell death, in Cerebral Cortex, Neurons, Cells, Cultured (PMID 19038359)
- Hydrogen Peroxide results in increased positive regulation of cell death, in Myoblasts, Cell Line (PMID 21215799)
- Hydrogen Peroxide results in increased positive regulation of cell death, in Microglia, Cells, Cultured (PMID 28322340)
- N-(oxo-5,6-dihydrophenanthridin-2-yl)-N,N-dimethylacetamide hydrochloride inhibits the reaction [Hydrogen Peroxide results in increased positive regulation of cell death], in Microglia, Cells, Cultured (PMID 28322340)
- Resveratrol inhibits the reaction [Hydrogen Peroxide results in increased positive regulation of cell death], in Myoblasts, Cell Line (PMID 21215799)
- TRPM2 protein inhibits the reaction [Hydrogen Peroxide results in increased positive regulation of cell death], in Microglia, Cells, Cultured (PMID 28322340)
- Hydrogen Peroxide results in increased positive regulation of cell population proliferation, in Bone Marrow, Macrophages (PMID 30502458)
- Hydrogen Peroxide results in increased positive regulation of cell population proliferation, in RAW 264.7 Cells (PMID 31966594)
- protosappanin A inhibits the reaction [Hydrogen Peroxide results in increased positive regulation of cell population proliferation], in RAW 264.7 Cells (PMID 31966594)
- Hydrogen Peroxide affects positive regulation of collagen biosynthetic process, in Lung, Fibroblasts, Cell Line (PMID 23570914)
- [3-nitropropionic acid results in increased positive regulation of cytochrome-c oxidase activity] which results in increased abundance of Hydrogen Peroxide, in Corpus Striatum, Astrocytes, Cells, Cultured (PMID 19306371)
- epigallocatechin gallate inhibits the reaction [Hydrogen Peroxide results in increased positive regulation of cytolysis], in Myocytes, Cardiac (PMID 34740634)
- Hydrogen Peroxide results in increased positive regulation of cytolysis, in Myocytes, Cardiac (PMID 34740634)
- 1,2-bis(2-aminophenoxy)ethane N,N,N',N'-tetraacetic acid acetoxymethyl ester inhibits the reaction [Hydrogen Peroxide results in increased positive regulation of cytosolic calcium ion concentration], in Microglia, Cells, Cultured (PMID 28322340)
- Calcium deficiency inhibits the reaction [Hydrogen Peroxide results in increased positive regulation of cytosolic calcium ion concentration], in Microglia, Cells, Cultured (PMID 28322340)
- Hydrogen Peroxide results in increased positive regulation of cytosolic calcium ion concentration, in Microglia, Cells, Cultured (PMID 28322340)
- Hydrogen Peroxide results in increased positive regulation of cytosolic calcium ion concentration, in Macrophages, Alveolar, Cells, Cultured (PMID 26600069)
- N-(oxo-5,6-dihydrophenanthridin-2-yl)-N,N-dimethylacetamide hydrochloride inhibits the reaction [Hydrogen Peroxide results in increased positive regulation of cytosolic calcium ion concentration], in Microglia, Cells, Cultured (PMID 28322340)
- TRPM2 gene mutant form inhibits the reaction [Hydrogen Peroxide results in increased positive regulation of cytosolic calcium ion concentration], in Macrophages, Alveolar, Cells, Cultured (PMID 26600069)
- TRPM2 protein inhibits the reaction [Hydrogen Peroxide results in increased positive regulation of cytosolic calcium ion concentration], in Microglia, Cells, Cultured (PMID 28322340)
- 2-(5-benzo(1,3)dioxol-5-yl-2-tert-butyl-3H-imidazol-4-yl)-6-methylpyridine hydrochloride inhibits the reaction [Hydrogen Peroxide results in increased positive regulation of epithelial to mesenchymal transition], in Hepatocytes, Cell Line (PMID 32659284)
- 6,7-dimethyl-2-(2E)-3-(1-methyl-2-phenyl-1H-pyrrolo(2,3-b)pyridin-3-yl-prop-2-enoyl)-1,2,3,4-tetrahydroisoquinoline hydrochloride inhibits the reaction [Hydrogen Peroxide results in increased positive regulation of epithelial to mesenchymal transition], in Hepatocytes, Cell Line (PMID 32659284)
- Acetylcysteine inhibits the reaction [Hydrogen Peroxide results in increased positive regulation of epithelial to mesenchymal transition], in Hepatocytes, Cell Line (PMID 32659284)
- CAT protein inhibits the reaction [Hydrogen Peroxide results in increased positive regulation of epithelial to mesenchymal transition], in Hepatocytes, Cell Line (PMID 32659284)
- Hydrogen Peroxide results in increased positive regulation of epithelial to mesenchymal transition, in Hepatocytes, Cell Line (PMID 32659284)
- SHC1 protein promotes the reaction [Hydrogen Peroxide results in increased positive regulation of epithelial to mesenchymal transition], in Hepatocytes, Cell Line (PMID 32659284)
- Hydrogen Peroxide results in increased positive regulation of ERK1 and ERK2 cascade, in NIH 3T3 Cells (PMID 16386719)
- N-acetyl-Cys-Gly-Pro-Cys-amide inhibits the reaction [Hydrogen Peroxide results in increased positive regulation of ERK1 and ERK2 cascade], in NIH 3T3 Cells (PMID 16386719)
- N-acetyl glycine cysteine amide inhibits the reaction [Hydrogen Peroxide results in increased positive regulation of ERK1 and ERK2 cascade], in NIH 3T3 Cells (PMID 16386719)
- Hydrogen Peroxide affects positive regulation of glucose import, in Lung, Cell Line, Tumor (PMID 24221993)
- H19 promotes the reaction [Hydrogen Peroxide results in increased positive regulation of hepatocyte apoptotic process], in Hepatocytes, Cell Line (PMID 32579217)
- Hydrogen Peroxide results in increased positive regulation of hepatocyte apoptotic process, in Hepatocytes, Cell Line (PMID 32579217)
- [Lipopolysaccharides results in increased positive regulation of hydrogen peroxide biosynthetic process] which results in increased abundance of Hydrogen Peroxide, in Microglia, Cell Line (PMID 23000519)
- protosappanin A inhibits the reaction [[Lipopolysaccharides results in increased positive regulation of hydrogen peroxide biosynthetic process] which results in increased abundance of Hydrogen Peroxide], in Microglia, Cell Line (PMID 23000519)
- Hydrogen Peroxide results in increased positive regulation of hydrogen peroxide-induced cell death, in Liver, Cell Line (PMID 31431007)
- torularhodin inhibits the reaction [Hydrogen Peroxide results in increased positive regulation of hydrogen peroxide-induced cell death], in Liver, Cell Line (PMID 31431007)
- Grape Seed Proanthocyanidins inhibits the reaction [Hydrogen Peroxide results in decreased positive regulation of mitochondrial membrane potential], in Osteoblasts, Cell Line, Mitochondria (PMID 25242411)
- Hydrogen Peroxide results in decreased positive regulation of mitochondrial membrane potential, in Osteoblasts, Cell Line, Mitochondria (PMID 25242411)
- Hydrogen Peroxide results in increased positive regulation of NAD+ ADP-ribosyltransferase activity, in Photoreceptor Cells, Vertebrate, Cell Line (PMID 31494107)
- Hydrogen Peroxide results in increased positive regulation of NAD+ ADP-ribosyltransferase activity, in Microglia, Cells, Cultured (PMID 28322340)
- Hydrogen Peroxide results in increased positive regulation of NAD+ ADP-ribosyltransferase activity, in U937 Cells (PMID 26600069)
- [Hydrogen Peroxide results in increased positive regulation of NAD+ ADP-ribosyltransferase activity] which results in increased abundance of Poly Adenosine Diphosphate Ribose, in Photoreceptor Cells, Vertebrate, Cell Line (PMID 31494107)
- N-(oxo-5,6-dihydrophenanthridin-2-yl)-N,N-dimethylacetamide hydrochloride inhibits the reaction [Hydrogen Peroxide results in increased positive regulation of NAD+ ADP-ribosyltransferase activity], in Photoreceptor Cells, Vertebrate, Cell Line (PMID 31494107)
- N-(oxo-5,6-dihydrophenanthridin-2-yl)-N,N-dimethylacetamide hydrochloride inhibits the reaction [Hydrogen Peroxide results in increased positive regulation of NAD+ ADP-ribosyltransferase activity], in Microglia, Cells, Cultured (PMID 28322340)
- N-(oxo-5,6-dihydrophenanthridin-2-yl)-N,N-dimethylacetamide hydrochloride inhibits the reaction [[Hydrogen Peroxide results in increased positive regulation of NAD+ ADP-ribosyltransferase activity] which results in increased abundance of Poly Adenosine Diphosphate Ribose], in Photoreceptor Cells, Vertebrate, Cell Line (PMID 31494107)
- endotoxin, Escherichia coli inhibits the reaction [Hydrogen Peroxide results in increased positive regulation of NAD metabolic process], in Bone Marrow, Macrophages (PMID 30502458)
- endotoxin, Escherichia coli inhibits the reaction [[Hydrogen Peroxide results in increased positive regulation of NAD metabolic process] which results in decreased abundance of NAD], in Bone Marrow, Macrophages (PMID 30502458)
- Hydrogen Peroxide results in increased positive regulation of NAD metabolic process, in Bone Marrow, Macrophages (PMID 30502458)
- [Hydrogen Peroxide results in increased positive regulation of NAD metabolic process] which results in decreased abundance of NAD, in Bone Marrow, Macrophages (PMID 30502458)
- PARP1 gene mutant form inhibits the reaction [Hydrogen Peroxide results in increased positive regulation of NAD metabolic process], in Bone Marrow, Macrophages (PMID 30502458)
- PARP1 gene mutant form inhibits the reaction [[Hydrogen Peroxide results in increased positive regulation of NAD metabolic process] which results in decreased abundance of NAD], in Bone Marrow, Macrophages (PMID 30502458)
